Organism: Homo sapiens

Ligands in cell-cell communication lists:
1. OBP2A (Odorant-binding protein 2a): listed by CellTalkDB, Cellinker (via LIANA), LIANA consensus, LRdb, NicheNet v2, OmniPath ligrecextra, Ramilowski 2015, iTALK; literature supported; PMID 12379593

Receptor: OR1G1
Protein name: Olfactory receptor 1G1